MNXR197671: UDP-glucose:anthocyanin 3'-O-beta-D-glucosyltransferase

Reaction: UDP + Albireodelphin + H(+) = Delphinidin 3-glucoside 5-caffoyl-glucoside + UDP-alpha-D-glucose
Mass and charge balanced.
Compounds:
- UDP (MNXM1102128; chebi:58223), C9H11N2O12P2, charge -3, SMILES O=C1C=CN([C@@H]2O[C@H](COP(=O)([O-])OP(=O)([O-])[O-])[C@@H](O)[C@H]2O)C(=O)N1
- Albireodelphin (MNXM1368867; chebi:80469), C42H47O25, charge 1, SMILES O=C(/C=C/C1=CC(O)=C(O)C=C1)OC[C@H]1O[C@@H](OC2=C3C=C(O[C@@H]4O[C@H](CO)[C@@H](O)[C@H](O)[C@H]4O)C(C4=CC(O)=C(O)C(O[C@@H]5O[C@H](CO)[C@@H](O)[C@H](O)[C@H]5O)=C4)=[O+]C3=CC(O)=C2)[C@H](O)[C@@H](O)[C@@H]1O
- H(+) (MNXM1; mnx:PROTON), H, charge 1, SMILES [H+]
- Delphinidin 3-glucoside 5-caffoyl-glucoside (MNXM1363758; chebi:80440), C36H37O20, charge 1, SMILES O=C(/C=C/C1=CC(O)=C(O)C=C1)OC[C@H]1O[C@@H](OC2=C3C=C(O[C@@H]4O[C@H](CO)[C@@H](O)[C@H](O)[C@H]4O)C(C4=CC(O)=C(O)C(O)=C4)=[O+]C3=CC(O)=C2)[C@H](O)[C@@H](O)[C@@H]1O
- UDP-alpha-D-glucose (MNXM1364019; chebi:58885), C15H22N2O17P2, charge -2, SMILES O=C1C=CN([C@@H]2O[C@H](COP(=O)([O-])OP(=O)([O-])O[C@H]3O[C@H](CO)[C@@H](O)[C@H](O)[C@H]3O)[C@@H](O)[C@H]2O)C(=O)N1
EC numbers: 2.4.1.238 (delphinidin 3,5-di-O-glucoside 3'-O-glucosyltransferase); 2.4.1.298 (anthocyanidin 3-O-glucoside 5-O-glucosyltransferase)

The same reaction in each source database:
- KEGG R07923 (UDP-glucose:anthocyanin 3'-O-beta-D-glucosyltransferase): Delphinidin 3-glucoside 5-caffoyl-glucoside + UDP-glucose <=> Albireodelphin + UDP
- MetaCyc RXN-8234: UDP-alpha-D-glucose + delphinidin 3-O-glucosyl-5-O-caffeoylglucoside => H+ + delphinidin 3-O-glucosyl-5-O-(caffeoylglucoside-3'-O-glucoside) + UDP
